Iron-sulfur cluster biosynthesis in Escherichia coli (strain SMS-3-5 / SECEC)

Class: Cofactor biosynthesis

Member: Cysteine desulfurase IscS, gene iscS (EcSMS35_2683), UniProt B1LNI6, EC 2.8.1.7
  (sulfur carrier)-H + L-cysteine = (sulfur carrier)-SH + L-alanine [RHEA:43892]
  Cofactors: pyridoxal 5'-phosphate
  Location: Cytoplasm
  Evidence for the pathway: by sequence model
Member: Cysteine desulfuration protein SufE, gene sufE (EcSMS35_1517), UniProt B1LE57
  Location: Cytoplasm
  Function: Participates in cysteine desulfuration mediated by SufS. Cysteine desulfuration mobilizes sulfur from L-cysteine to yield L-alanine and constitutes an essential step in sulfur metabolism for biosynthesis of a variety of sulfur-containing biomolecules. Functions as a sulfur acceptor for SufS, by mediating the direct transfer of the sulfur atom from the S-sulfanylcysteine of SufS, an intermediate product of cysteine desulfuration process.
  Evidence for the pathway: by sequence model
Member: Cysteine desulfurase, gene sufS (EcSMS35_1516), UniProt B1LE56, EC 2.8.1.7, 4.4.1.16
  (sulfur carrier)-H + L-cysteine = (sulfur carrier)-SH + L-alanine [RHEA:43892]
  L-selenocysteine + AH2 = hydrogenselenide + L-alanine + A + H(+) [RHEA:11632]
  Cofactors: pyridoxal 5'-phosphate
  Location: Cytoplasm
  Function: Cysteine desulfurases mobilize the sulfur from L-cysteine to yield L-alanine, an essential step in sulfur metabolism for biosynthesis of a variety of sulfur-containing biomolecules. Component of the suf operon, which is activated and required under specific conditions such as oxidative stress and iron limitation. Acts as a potent selenocysteine lyase in vitro, that mobilizes selenium from L-selenocysteine. Selenocysteine lyase activity is however unsure in vivo.
  Evidence for the pathway: by sequence model
